A KEGG ortholog group

## Pathways
  ABC transporters (map02010)

## Functional classification
  KEGG Orthology (KO) > Brite Hierarchies > Protein families: signaling and cellular processes > Transporters
  Transporters > ABC transporters, prokaryotic type > Phosphate and amino acid transporters > Putative S-methylcysteine transporter

Name of this ortholog: putative S-methylcysteine transport system substrate-binding protein
KEGG ortholog K16961
Symbol: yxeM

## Genes in model organisms
  Bacillus subtilis subsp. subtilis 168: yxeM

## Cross-references
  COG: COG0834
  TC: 3.A.1.3

## References
  Burguiere P et al. Three different systems participate in L-cystine uptake in Bacillus subtilis. J Bacteriol 186:4875-84 (2004) doi:10.1128/JB.186.15.4875-4884.2004
